Pathway figure: Genome-wide identification of polyamine metabolism and ethylene synthesis genes in Chenopodium quinoa Willd. and their responses to low-temperature stress
Paper: Genome-wide identification of polyamine metabolism and ethylene synthesis genes in Chenopodium quinoa Willd. and their responses to low-temperature stress. Xiaoxue Zhao, et al. BMC Genomics. 2024;25:370. PMC11020822, F1

Caption: PA metabolism and ethylene synthesis pathway
